Organism: Salmonella gallinarum (strain 287/91 / NCTC 13346)

Sub-pathway: N-formimidoyl-L-glutamate from L-histidine
Step 1 of 3: Histidine ammonia-lyase, gene hutH (SG0769), UniProt B5R758, EC 4.3.1.3
  L-histidine = trans-urocanate + NH4(+) [RHEA:21232]
  Location: Cytoplasm
  Evidence for the pathway: by sequence model
Step 2 of 3: Urocanate hydratase, gene hutU (SG0768), UniProt B5R757, EC 4.2.1.49
  4-imidazolone-5-propanoate = trans-urocanate + H2O [RHEA:13101]
  Cofactors: NAD(+)
  Location: Cytoplasm
  Function: Catalyzes the conversion of urocanate to 4-imidazolone-5-propionate.
  Evidence for the pathway: by sequence model
Step 3 of 3: Imidazolonepropionase, gene hutI (SG0765), UniProt B5R754, EC 3.5.2.7
  4-imidazolone-5-propanoate + H2O = N-formimidoyl-L-glutamate [RHEA:23660]
  Cofactors: Zn(2+), Fe(3+)
  Location: Cytoplasm
  Function: Catalyzes the hydrolytic cleavage of the carbon-nitrogen bond in imidazolone-5-propanoate to yield N-formimidoyl-L-glutamate. It is the third step in the universal histidine degradation pathway.
  Evidence for the pathway: by sequence model

Sub-pathway: L-glutamate from N-formimidoyl-L-glutamate (hydrolase route)
Step 1 of 1: Formimidoylglutamase, gene hutG (SG0766), UniProt B5R755, EC 3.5.3.8
  N-formimidoyl-L-glutamate + H2O = formamide + L-glutamate [RHEA:22492]
  Cofactors: Mn(2+)
  Evidence for the pathway: by sequence model

Pathway: L-histidine degradation into L-glutamate (amino-acid degradation) in Salmonella gallinarum (strain 287/91 / NCTC 13346).
